Curated chemical-gene interactions, Comparative Toxicogenomics Database
Organism: Sus scrofa

The compound results in increased expression of protein:
- ATF4 (PMID 16759985)

The compound results in increased phosphorylation of protein:
- EIF2A (PMID 16759985)

Interactions in context:
- [FSHB protein co-treated with Lead co-treated with the compound] results in decreased secretion of Progesterone (PMID 20390873)
- the compound binds to and results in decreased folding of LDHA protein (PMID 18501191)

Compound: Mercury (MeSH D008628)
